NAD(+) biosynthesis in Streptococcus pyogenes serotype M6 (strain ATCC BAA-946 / MGAS10394)

Class: Cofactor biosynthesis

Sub-pathway: deamido-NAD(+) from nicotinate D-ribonucleotide
Step 1 of 1: Probable nicotinate-nucleotide adenylyltransferase, gene nadD (M6_Spy0291), UniProt Q5XDT7, EC 2.7.7.18
  nicotinate beta-D-ribonucleotide + ATP + H(+) = deamido-NAD(+) + diphosphate [RHEA:22860]
  Evidence for the pathway: by sequence model

Sub-pathway: NAD(+) from deamido-NAD(+) (ammonia route)
Step 1 of 1: NH(3)-dependent NAD(+) synthetase, gene nadE (M6_Spy1403), UniProt Q5XAM5, EC 6.3.1.5
  deamido-NAD(+) + NH4(+) + ATP = AMP + diphosphate + NAD(+) + H(+) [RHEA:21188]
  Function: Catalyzes the ATP-dependent amidation of deamido-NAD to form NAD. Uses ammonia as a nitrogen source.
  Evidence for the pathway: by sequence model
